MNXR152408: UDP-glucose:1,2-diacyl-3-O-(alpha-D-glucopyranosyl)-sn-glycerol (1->2) glucosyltransferase

Reaction: UDP + H(+) + a 1,2-diacyl-3-O-[alpha-D-glucosyl-(1-> 2)-alpha-D-glucosyl]-sn-glycerol = UDP-alpha-D-glucose + a 1,2-diacyl-3-O-(alpha-D-glucopyranosyl)-sn-glycerol
Mass and charge balanced.
Compounds:
- UDP (MNXM1102128; chebi:58223), C9H11N2O12P2, charge -3, SMILES O=C1C=CN([C@@H]2O[C@H](COP(=O)([O-])OP(=O)([O-])[O-])[C@@H](O)[C@H]2O)C(=O)N1
- H(+) (MNXM1; mnx:PROTON), H, charge 1, SMILES [H+]
- a 1,2-diacyl-3-O-[alpha-D-glucosyl-(1-> 2)-alpha-D-glucosyl]-sn-glycerol (MNXM728286; chebi:76166), C17H26O15*2, charge 0, SMILES [*]C(=O)OC[C@H](CO[C@H]1O[C@H](CO)[C@@H](O)[C@H](O)[C@H]1O[C@H]1O[C@H](CO)[C@@H](O)[C@H](O)[C@H]1O)OC([*])=O
- UDP-alpha-D-glucose (MNXM1364019; chebi:58885), C15H22N2O17P2, charge -2, SMILES O=C1C=CN([C@@H]2O[C@H](COP(=O)([O-])OP(=O)([O-])O[C@H]3O[C@H](CO)[C@@H](O)[C@H](O)[C@H]3O)[C@@H](O)[C@H]2O)C(=O)N1
- a 1,2-diacyl-3-O-(alpha-D-glucopyranosyl)-sn-glycerol (MNXM738736; chebi:17670), C11H16O10*2, charge 0, SMILES [*]C(=O)OC[C@H](CO[C@H]1O[C@H](CO)[C@@H](O)[C@H](O)[C@H]1O)OC([*])=O
EC numbers: 2.4.1.208 (diglucosyl diacylglycerol synthase (1,2-linking))

The same reaction in each source database:
- KEGG R05164 (UDP-glucose:1,2-diacyl-3-O-(alpha-D-glucopyranosyl)-sn-glycerol (1->2) glucosyltransferase): UDP-glucose + 1,2-Diacyl-3-alpha-D-glucosyl-sn-glycerol <=> UDP + alpha-Kojibiosyldiacylglycerol
- Rhea 19165: a 1,2-diacyl-3-O-(alpha-D-glucopyranosyl)-sn-glycerol + UDP-alpha-D-glucose = a 1,2-diacyl-3-O-[alpha-D-glucosyl-(1-> 2)-alpha-D-glucosyl]-sn-glycerol + UDP + H(+)
